PI3K-AKT-mTOR and WNT signaling crosstalk
The PI3K-AKT-mTOR Pathway and Prostate Cancer: At the Crossroads of AR, MAPK, and WNT Signaling. Boris Y. Shorning, et al. Int J Mol Sci. 2020 Jun;21(12):4507. PMC7350257, Figure 4

PI3K-AKT-mTOR and WNT signaling crosstalk. Upon ligand binding (WNT ON), the destruction complex is recruited to the plasma membrane leading to β-catenin accumulation in both the cytoplasm and nucleus, where it activates gene expression through TCF binding. Insert illustrates WNT signaling in the absence of WNT ligand (WNT OFF). The interplay between PI3K-AKT-mTOR and WNT may occur through shared pathway components (e.g., GSK3β, PTEN, PP2A) and/or the joint regulation of transcription factors such as MYC, FOXO3a, SOX4 or YAP/TAZ. CDK4, cyclin-dependent kinase 4; LATS1/2, l-type amino acid transporter 1/2; LDHA, l-lactate dehydrogenase A chain; SLC2A3, solute carrier family 2, facilitated glucose transporter member 3 (encoding GLUT3, glucose transporter 3); TAZ, transcriptional co-activator with PDZ-binding motif; TEAD, transcriptional enhanced associate domain transcription factor; YAP, Yes-associated protein.

Automatic matches of the figure's words to Homo sapiens gene names (unchecked): LRP6, LRP5, TSC2, GSK3B, APC, CTNNB1, PTEN, TTI1, DEPTOR, LATS1, LATS2, MYC, SOX4, EGFR, AR, LDHA, CDK4, CDH1
